Ornithine Metabolism (SMP0000813, PW000791)

Organism: Escherichia coli
Category: Metabolite Pathway / Metabolic

Description:
In the ornithine biosynthesis pathway of E. coli, L-glutamate is acetylated to N-acetylglutamate by the enzyme N-acetylglutamate synthase, encoded by the argA gene. The acetyl donor for this reaction is acetyl-CoA. N-acetylglutamic acid is then phosphorylated via an ATP driven acetylglutamate kinase which yields a N-acetyl-L-glutamyl 5-phosphate. The product undergoes a NADPH dependent reduction resulting in N-acetyl-L-glutamate 5-semialdehyde which then reacts with L-glutamic acid through a acetylornithine aminotransferase / N-succinyldiaminopimelate aminotransferase to produce a N-acetylornithine. Deacetylated through an acetylornithine deacetylase, N-acetylornithine finally yields an ornithine. Ornithine interacts with hydrogen ion through an ornithine decarboxylase resulting in a carbon dioxide release and a putrescine. Putrescine can be metabolized by reaction with either l-glutamic acid or oxoglutaric acid. If putrescine reacts with L-glutamic acid, it reacts through an ATP mediated gamma-glutamylputrescine producing a hydrogen ion, ADP, phosphate and gamma-glutamyl-L-putrescine. This compound is reduced by interacting with oxygen, water and a gamma-glutamylputrescine oxidoreductase resulting in ammonium, hydrogen peroxide and 4-gamma-glutamylamino butanal. The previous product is then dehydrogenated through a NADP mediated reaction lead by gamma-glutamyl-gamma-aminobutaryaldehyde dehydrogenase resulting in hydrogen ion, NADPH and 4-glutamylamino butanoate. In turn, the latter compound reacts with water through a gamma-glutamyl-gamma-aminobutyrate hydrolase resulting in L-glutamic acid and Gamma aminobutyric acid. On the other hand, if putrescine reacts with oxoglutaric acid through a putrescine aminotransferase, it results in L-glutamic acid, and a 4-aminobutyraldehyde. 4-aminobutyraldehyde reacts with water through a NAD dependent gamma aminobutyraldehyde dehydrogenase resulting in hydrogen ion, NADH and gamma-aminobutyric acid. Gamma Aaminobutyric acid reacts with oxoglutaric acid through 4-aminobutyrate aminotransferase resulting in L-glutamic acid and succinic acid semialdehyde. Succinic acid semialdehyde in turn can react with with either NADP or NAD to result in the production of succinic acid through succinate-semialdehyde dehydrogenase or aldehyde dehydrogenase-like protein yneI respectively. Succinic acid can then be integrated in the TCA cycle.

Steps:
1. Water + N-Acetylornithine => Ornithine + Acetic acid; catalyst: acetylornithine deacetylase (argE)
2. Hydrogen Ion + Ornithine => Carbon dioxide + Putrescine; catalyst: ornithine decarboxylase (speF); EC 4.1.1.17; in Cytosol
3. Oxoglutaric acid + Putrescine => 4-Aminobutyraldehyde + L-Glutamic acid; catalyst: Putrescine aminotransferase (patA); EC 2.6.1.82
4. NAD + 4-Aminobutyraldehyde + Water => Hydrogen Ion + γ-Aminobutyric acid + NADH; catalyst: γ-aminobutyraldehyde dehydrogenase (patD); EC 1.2.1.19; in Cytosol
5. L-Glutamic acid + Putrescine + Adenosine triphosphate => Adenosine diphosphate + γ-glutamyl-L-putrescine + Hydrogen Ion + Phosphate; catalyst: GLUTAMINE-PUTRESCINE LIGASE (puuA); EC 6.3.1.11
6. γ-glutamyl-L-putrescine + Water + Oxygen => Hydrogen peroxide + Ammonium + 4-(γ-glutamylamino)butanal; catalyst: Gamma-glutamylputrescine oxidoreductase (puuB); EC 1.4.3.-
7. Water + NADP + 4-(γ-glutamylamino)butanal => 2 Hydrogen Ion + 4-(Glutamylamino) butanoate + NADPH; catalyst: Gamma-glutamyl-gamma-aminobutyraldehyde dehydrogenase (puuC); EC 1.2.1.5
8. Water + 4-(Glutamylamino) butanoate => L-Glutamic acid + γ-Aminobutyric acid; catalyst: γ-glutamyl-γ-aminobutyrate hydrolase (puuD); EC 3.5.1.94
9. L-Glutamic acid + Acetyl-CoA => Coenzyme A + Hydrogen Ion + N-Acetyl-L-glutamic acid; catalyst: N-acetylglutamate synthase
10. N-Acetyl-L-glutamic acid + Adenosine triphosphate => Adenosine diphosphate + N-Acetyl-L-glutamyl 5-phosphate; catalyst: acetylglutamate kinase (argB); EC 2.7.2.8
11. Hydrogen Ion + N-Acetyl-L-glutamyl 5-phosphate + NADPH => N-Acetyl-L-glutamate 5-semialdehyde + NADP + Phosphate; catalyst: N-acetyl-gamma-glutamyl-phosphate reductase (argC); EC 1.2.1.38
12. N-Acetyl-L-glutamate 5-semialdehyde + L-Glutamic acid => Oxoglutaric acid + N-Acetylornithine; catalyst: acetylornithine aminotransferase / N-succinyldiaminopimelate aminotransferase (argD); in Cytosol
13. Oxoglutaric acid + γ-Aminobutyric acid => L-Glutamic acid + Succinic acid semialdehyde; catalyst: 4-aminobutyrate aminotransferase (puuE, gabT); EC 2.6.1.19; in Cytosol
14. Water + NADP + Succinic acid semialdehyde => Succinic acid + 2 Hydrogen Ion + NADPH; catalyst: succinate-semialdehyde dehydrogenase (NADP+) (gabD); EC 1.2.1.79
15. NAD + Succinic acid semialdehyde + Water => 2 Hydrogen Ion + Succinic acid + NADH; catalyst: NAD+-dependent succinate semialdehyde dehydrogenase (sad); EC 1.2.1.16; in Cytosol

Linked pathways:
Glycolysis and Pyruvate Dehydrogenase (SMP0000807) via Acetyl-CoA; TCA Cycle (SMP0000802) via Succinic acid

Proteins:
Succinate-semialdehyde dehydrogenase [NADP+] (gabD, P25526); Gamma-glutamylputrescine oxidoreductase (puuB, P37906); Aldehyde dehydrogenase-like protein yneI (sad, P76149); Acetylornithine/succinyldiaminopimelate aminotransferase (argD, P18335); CREB3L2-PPARgamma (Q86WD1); Gamma-glutamylputrescine synthetase (puuA, P78061); Acetylglutamate kinase (argB, P0A6C8); Putrescine aminotransferase (patA, P42588); Gamma-glutamyl-gamma-aminobutyrate hydrolase (puuD, P76038); 4-aminobutyrate aminotransferase_ (puuE, P50457); 4-aminobutyrate aminotransferase (gabT, P22256); Ornithine decarboxylase, inducible (speF, P24169); Acetylornithine deacetylase (argE, P23908); Gamma-glutamyl-gamma-aminobutyraldehyde dehydrogenase (puuC, P23883); Gamma-aminobutyraldehyde dehydrogenase (patD, P77674); N-acetyl-gamma-glutamyl-phosphate reductase (argC, P11446)

Metabolites:
4-(Glutamylamino) butanoate; 4-(γ-glutamylamino)butanal; 4-Aminobutyraldehyde; Acetic acid; Acetyl-CoA; Adenosine diphosphate; Adenosine triphosphate; Ammonium; Carbon dioxide; Coenzyme A; Hydrogen Ion; Hydrogen peroxide; L-Glutamic acid; N-Acetyl-L-glutamate 5-semialdehyde; N-Acetyl-L-glutamic acid; N-Acetyl-L-glutamyl 5-phosphate; N-Acetylornithine; NAD; NADH; NADP; NADPH; Ornithine; Oxoglutaric acid; Oxygen; Phosphate; Putrescine; Succinic acid; Succinic acid semialdehyde; Water; γ-Aminobutyric acid; γ-glutamyl-L-putrescine

References:
PMID 4873311, PMID 1409623, PMID 8223591, PMID 2185470, PMID 15590624, PMID 3510672, PMID 22636776, PMID 23531166, PMID 3897201, PMID 3157043, PMID 2851495, PMID 8265357, PMID 9278503, PMID 2199330, PMID 16738553, PMID 9097039, PMID 1840553